Modes of d‐alanine's action on systemic circadian rhythm
d‐Alanine, a Circadian Metabolite that Regulates Glucose Metabolism and Viral Infection. Tomonori Kimura, et al. Chembiochem. 2025 Mar 12;26(7). PMC12002107, F2

Modes of d‐alanine's action on systemic circadian rhythm. d‐Alanine acts on the brain to modulate circadian rhythms, conveying these rhythms to peripheral organs and inducing behavioral changes. Notably, d‐alanine exhibits its own circadian rhythm within the hypothalamus. In the kidney, d‐alanine directly stimulates gluconeogenesis, a circadian‐related metabolic pathway that generates glucose from intermediates of the tricarboxylic acid (TCA) cycle. Conversely, both the brain and kidney contribute to the regulation of d‐alanine's intrinsic rhythm
